One subsystem of Gautam2020-Metabolic network of Thermotoga sp. Strain RQ7 (BioModels BIOMD0000001092), a genome-scale metabolic model of Thermotoga sp. RQ7: 2 reactions and 2 genes.
The model assigns no subsystems; reactions are grouped by the KEGG pathway of their KEGG reaction, so a group may be only a fragment of its pathway.

reaction | equation | compartment | EC | gene rule | PMID
Hexokinase (D-glucose:ATP) | ATP + D_Glucose -> ADP + D glucose 6 phosphate + H | cytosol | 2.7.1.1, 2.7.1.2 | TRQ7_RS06465 | -
Phosphoglucomutase | D-Glucose 1-phosphate <-> D glucose 6 phosphate | cytosol | 5.4.2.2, 5.4.2.8, 5.4.2.5 | TRQ7_RS03955 | -

Genes: TRQ7_RS06465, TRQ7_RS03955

Subsystem: Streptomycin biosynthesis